MNXR200240: reaction in the MetaNetX namespace

Reaction: furaquinocin D + 2 a reduced ferredoxin [iron-sulfur] cluster + 2 H(+) + O2 = furaquinocin A + 2 an oxidized ferredoxin [iron-sulfur] cluster + H2O
Mass and charge balanced.
Compounds:
- furaquinocin D (MNXM1368428; metacycM:CPD-16660), C22H26O6, charge 0, SMILES COC1=C(C)C(=O)C2=C(C=C(O)C3=C2OC(C)[C@]3(C)[C@H](O)CC=C(C)C)C1=O
- a reduced ferredoxin [iron-sulfur] cluster (MNXM169; metacycM:Reduced-ferredoxins), Fe2S2*8, charge 1, SMILES [*][*][Fe+2]1([*][*])[S-2][Fe+3]([*][*])([*][*])[S-2]1
- H(+) (MNXM1; mnx:PROTON), H, charge 1, SMILES [H+]
- O2 (MNXM735438; chebi:15379), O2, charge 0, SMILES O=O
- furaquinocin A (MNXM1559992; metacycM:CPD-26292), C22H26O7, charge 0, SMILES COC1=C(C)C(=O)C2=C(C=C(O)C3=C2OC(C)[C@]3(C)[C@H](O)C/C=C(/C)CO)C1=O
- an oxidized ferredoxin [iron-sulfur] cluster (MNXM178; metacycM:Oxidized-ferredoxins), Fe2S2*8, charge 2, SMILES [*][*][Fe+3]1([*][*])[S-2][Fe+3]([*][*])([*][*])[S-2]1
- H2O (WATER; mnx:WATER), H2O, charge 0, SMILES [H]O[H]
EC numbers: 1.14.15

The same reaction in each source database:
- MetaCyc RXN-23734: furaquinocin D + dioxygen + 2 a reduced ferredoxin [iron-sulfur] cluster + 2 H+ => furaquinocin A + 2 an oxidized ferredoxin [iron-sulfur] cluster + H2O
